A compound

Properties:
* Formula: C22H30O
* Exact mass: 310.2297
* Mol weight: 310.47

Classification:
* Lipids > ST  Sterol lipids > ST02 Steroids > ST0203 C21 steroids (gluco/mineralocorticoids, progestogins) and derivatives

Name of this compound: Desogestrel
KEGG compound C07629

Comment:
* Same as: D02367

Cross-references:
* CAS: 54024-22-5
* PubChem: 9831
* ChEBI: 4453
* LIPIDMAPS: LMST02030104
* J-GLOBAL: J12.635G
